MNXR166423: reaction in the MetaNetX namespace

Reaction: reduced [NADPH--hemoprotein reductase] (MNXM1090405) + O2 (MNXM735438) + N-hydroxy-L-tetrahomomethionine (MNXM736767) = oxidized [NADPH--hemoprotein reductase] (MNXM1090406) + N,N-dihydroxy-L-tetrahomomethionine (MNXM736687) + H2O (WATER)
Not balanced or not checked.
Compounds:
- reduced [NADPH--hemoprotein reductase] (MNXM1090405; rheaG:11964)
- O2 (MNXM735438; chebi:15379), O2, charge 0, SMILES O=O
- N-hydroxy-L-tetrahomomethionine (MNXM736767; chebi:134668), C9H18NO3S, charge -1, SMILES CSCCCCCC[C@H](NO)C(=O)[O-]
- oxidized [NADPH--hemoprotein reductase] (MNXM1090406; rheaG:11965)
- N,N-dihydroxy-L-tetrahomomethionine (MNXM736687; chebi:134669), C9H18NO4S, charge -1, SMILES CSCCCCCC[C@@H](C(=O)[O-])N(O)O
- H2O (WATER; mnx:WATER), H2O, charge 0, SMILES [H]O[H]

The same reaction in each source database:
- Rhea 25727: N-hydroxy-L-tetrahomomethionine + reduced [NADPH--hemoprotein reductase] + O2 = N,N-dihydroxy-L-tetrahomomethionine + oxidized [NADPH--hemoprotein reductase] + H2O + H(+)
